# SERPINA6, serpin peptidase inhibitor, clade A (alpha-1 antiproteinase, antitrypsin), member 6 (Homo sapiens)

Lipid-related gene in the LIPID MAPS Proteome Database (LMP001417). Gene ID 866. UniProt P08185.

Synonyms: CBG
Map Location: 14q32.1
Summary: This gene encodes an alpha-globulin protein with corticosteroid-binding properties. This is the major transport protein for glucorticoids and progestins in the blood of most vertebrates. The gene localizes to a chromosomal region containing several closely related serine protease inhibitors which may have evolved by duplication events. [provided by RefSeq, Jul 2008]
Disease: Corticosteroid-binding globulin deficiency (CBG deficiency) [MIM
Function: Major transport protein for glucocorticoids and progestins in the blood of almost all vertebrate species.
Ptm: Glycosylation in position Asn-260 is needed for steroid binding.
Ptm: N-glycosylated; binds 5 oligosaccharide chains.
Similarity: Belongs to the serpin family.
Subcellular Location: Secreted.
Tissue Specificity: Plasma; synthesized in liver. Has also been identified in a number of glycocorticoid responsive cells.
GO function: serine-type endopeptidase inhibitor activity (IBA); steroid binding (IDA)
GO process: glucocorticoid metabolic process (IEA); negative regulation of endopeptidase activity (IBA); regulation of proteolysis (IBA); transport (IEA)
GO component: extracellular space (IDA); extracellular vesicular exosome (IDA)
Domains: Serpin domain; Serpin family; Serpin, conserved site